Automatic matches of the figure's words to Homo sapiens gene names (unchecked): TNF, TLR4, TLR3, STAT2, MLKL, FADD

Caption: Other stimuli leading to necroptosis. In addition to the TNF-α-mediated necroptosis pathway, multiple other necroptosis triggers have been identified. These involve the canonical pathway that requires RIP1 kinase activity, as well as the non-canonical pathway that is dependent on either the TRIF adaptor or the DAI sensor. RIP1-dependent stimuli include TNF-α, CD95L (also known as FASL), APO-1L, TRAIL (also known as APO-2L) and IFN-α/β. RIP1-independent stimuli include viruses (such as CMV), viral DNA, LPS and polycytidylic acid. After various necroptotic stimuli induce necroptosis, a necrosome is formed. Phosphorylated MLKL by RIP3 transfers from the cytosol to the plasma and intracellular membranes, causing destruction of membrane integrity and eventually necrotic death. TNF, tumor necrosis factor; RIP, receptor-interacting serine/threonine kinase; TRIF, TIR domain-containing interferon-β; DAI, DNA-dependent activator of IFN regulatory factors; FASL, Fas ligand; TRAIL, TNF-related apoptosis inducing ligand; IFN, interferon; CMV, cytomegalovirus; LPS, lipopolysaccharide; MLKL, mixed lineage kinase domain like protein.
Paper: RIP1/RIP3-regulated necroptosis as a target for multifaceted disease therapy (Review). Yuping Liu, et al. Int J Mol Med. 2019 Sep;44(3):771-786. PMC6658002, F3
Pathway figure: Other stimuli leading to necroptosis
